Possible Homo sapiens genes, matched automatically to the figure's text: RUNX2, PTCH1, SMO, GLI1, PTCH2, IHH, GLI2, SOX9, COL2A1, COL10A1, GLI3

Caption: Hh signaling within the developing TMJ. Approximate representation of the murine expression patterns of various chondrogenic and osteogenic regulators (black text) including components of the Hh signalling pathway (red text) around (A) E15 and (B) E18. The bulk of supporting data is from in situ hybridisation studies of mRNA expression [,,], with only IHH ligand protein expression established in E18 tissue []. Please note that IHH is an extracellular signalling molecule capable of long-range transport, meaning that IHH protein does not necessarily have to co-localise with those cells expressing Ihh (e.g., the detection of IHH protein in non-Ihh expressing fibrous cells and articular disc cells). Such observations support a role for intra- and inter-tissue IHH-mediated signalling. (C) A generalised overview of the regions initiating Hh signalling (Ihh expressing), responding to and/or capable of being stimulated by IHH ligand. Figure adapted from Shibukawa et al. [].
Paper: A Joint Less Ordinary: Intriguing Roles for Hedgehog Signalling in the Development of the Temporomandibular Synovial Joint. Malgorzata Kubiak, et al. J Dev Biol. 2016 Sep;4(3):25. PMC5831777, Figure 3
Pathway figure: Hh signaling within the developing TMJ
